Inward rectifying potassium channel complex, Kir6.2-SUR1
Organism: Mus musculus
Complex Portal accession: CPX-194
Also called: ATP-sensitive potassium channel complex, Kir6.2-SUR1; KCNJ11-SUR1 complex; K[ATP] channel complex
Assembly: Heterooctamer

Weak inwards rectifying plasma membrane channel complex that facilitated the influx of potassium ions in an ATP- and MgADP-dependent manner and results in membrane hyperpolarisation and shortened action potentials. Activated by binding of MgADP or MgATP to the nucleotide binding domains (NBD) of the ABCC8/SUR1 subunit as well as extracellular K+ binding to the KCNJ11/Kir6.2 subunit. If MgATP binds it must first get hydrolised by the ATP hydrolysis activity of the NBD which also generates PtdIns(4,5)P2 from phosphatidylinositol. Channel activation possibly driven by conformational changes resulting from MgADP binding to SUR subunits and reducing ATP affinity to Kir6.2. Inhibited by intracellular ATP or ADP, Mg2+ and polyamines that bind to the Kir6.2 subunits. ATP/ADP probably changes the conformation of Kir6.2 while Mg2+ and polyamines physically block the flow of K+ through the channel pore. As ATP is a weak inhibitor Kir6.2 channels can open spontaneously and are classified as constitutively active ion channels. In the absence of ATP (but presence of MgATP), cardiac and pancreatic channels exhibit spontaneous bursts of rapid openings and closings (fast kinetics), which are separated by long closed intervals (slow kinetics). Conversely, ATP destabilizes channel open state and stabilizes its closed states by increasing the speed of gating. Found predominantly in pancreatic beta-cells where glucose metabolism leads to an increase in intracellular ATP and a concomitant fall in MgADP causing closure of K+ channels, membrane depolarization and opening of voltage-gated calcium channels which ultimately triggers insulin release.

Properties: The four Kir6.2/Kcnj11 subunits form the K+ channel with the Abcc8/SUR1 subunits attached round the outside of the channel by interaction of their respective N- and C-terminal cytoplasmic loops. These form a beta sheet that acts as a gating regulator. There are three different SUR subunits, SUR1 (Abcc8), SUR2A and SUR2B (Abcc9 isoforms 1 and 2). SUR1 channels are approximately 4-fold more ATP-sensitive than SUR2 channels.

Gene Ontology: potassium ion import across plasma membrane (GO:1990573); ATP binding (GO:0005524); potassium channel activity (GO:0005267); ADP binding (GO:0043531); potassium ion binding (GO:0030955); polyamine binding (GO:0019808); ATP-sensitive potassium channel complex (GO:0008282)

Components:
- Abcc8 (UniProt B2RUS7), 4 copies
- Kcnj11 (ATP-sensitive inward rectifier potassium channel 11, UniProt Q61743), 4 copies

Ligands: MgADP (CHEBI:87194); MgATP (CHEBI:30617); ATP (CHEBI:15422); ADP (CHEBI:16761)
Evidence: biological system reconstruction evidence based on homology evidence used in manual assertion (ECO:0005610)
References: PMID 9488482, PMID 9182806, PMID 17021801, PMID 10194514, PMID 20086079, PMID 18079561, PMID 9382894